Ankrah2021 - Genome scale metabolic model of Drosophila gut microbe Lactobacillus brevis (BioModels MODEL2002040005): Alternate Carbon Metabolism
Organism: Levilactobacillus brevis
1 reaction and 1 gene.

1. D-mannonate hydrolyase, EC 4.2.1.8
   D-Mannonate → 2-Dehydro-3-deoxy-D-gluconate + H2O  (cytoplasm)
   Genes: LbDm2_2125